MNXR95540: Alkyl glycerol phosphate reductase

Reaction: 1-alkyldihydroxyacetone phosphate (MNXM163632) + NADPH (MNXM738702) = O-alkylglycerone phosphate(2-) (MNXM165029) + NADP(+) (MNXM5)
Not balanced or not checked.
Compounds:
- 1-alkyldihydroxyacetone phosphate (MNXM163632; biggM:akdhap_cho)
- NADPH (MNXM738702; chebi:57783), C21H26N7O17P3, charge -4, SMILES NC(=O)C1=CN([C@@H]2O[C@H](COP(=O)([O-])OP(=O)([O-])OC[C@H]3O[C@@H](N4C=NC5=C4N=CN=C5N)[C@H](OP(=O)([O-])[O-])[C@@H]3O)[C@@H](O)[C@H]2O)C=CC1
- O-alkylglycerone phosphate(2-) (MNXM165029; biggM:akgp_cho)
- NADP(+) (MNXM5; chebi:58349), C21H25N7O17P3, charge -3, SMILES NC(=O)C1=CC=C[N+]([C@@H]2O[C@H](COP(=O)([O-])OP(=O)([O-])OC[C@H]3O[C@@H](N4C=NC5=C4N=CN=C5N)[C@H](OP(=O)([O-])[O-])[C@@H]3O)[C@@H](O)[C@H]2O)=C1

The same reaction in each source database:
- BiGG AGLPR_cho (Alkyl glycerol phosphate reductase): Nicotinamide adenine dinucleotide phosphate + O-alkylglycerone phosphate(2-) = H+ + Nicotinamide adenine dinucleotide phosphate - reduced + 1-alkyldihydroxyacetone phosphate
